protein HokE
KEGG ortholog K18922
Symbol: hokE

[Functional classification]
* KEGG Orthology (KO) > Brite Hierarchies > Protein families: signaling and cellular processes > Prokaryotic defense system
* Prokaryotic defense system > Toxin-antitoxin system (TA system) > Type I TA system > Hok-Sok

[Genes in model organisms]
* Escherichia coli K-12 MG1655: hokE

[References]
* Pedersen K and Gerdes K. Multiple hok genes on the chromosome of Escherichia coli. Mol Microbiol 32:1090-102 (1999) doi:10.1046/j.1365-2958.1999.01431.x
